Type: chemical
Organism: Homo sapiens

Targets:
1. [this chemical] up-regulates the activity of NR3C2 by chemical activation. PMID 8282004

Regulator: fludrocortisone
Identifier: CHEBI:50885